ERCC1 (ERCC excision repair 1, endonuclease non-catalytic subunit)
Homo sapiens, CollecTRI2

Regulator class: candidate transcription cofactor
Content: signed links from curated resources and from text mining of abstracts (ExTRI2); counts in brackets are statements of an increase or a decrease

Activated targets (12):
- TP63 (tumor protein p63): ExTRI2; PMID 31737985
- NAMPT (nicotinamide phosphoribosyltransferase): ExTRI2; PMID 29447131
- BCL2 (BCL2 apoptosis regulator): ExTRI2; PMID 30610804
- ERCC4 (ERCC excision repair 4, endonuclease catalytic subunit): ExTRI2 (5 up, 0 down); PMID 28903417, 20418188, 36713431, 32344513, 37296596, 8253091
- LGR6 (leucine rich repeat containing G protein-coupled receptor 6): ExTRI2; PMID 31737985
- MUC16 (mucin 16, cell surface associated): ExTRI2; PMID 31902551
- PDGFRB (platelet derived growth factor receptor beta): ExTRI2 (2 up, 0 down); PMID 30584903
- CDKN2A (cyclin dependent kinase inhibitor 2A): ExTRI2 (2 up, 2 down); PMID 31981461, 28871086
- FN1 (fibronectin 1): ExTRI2; PMID 22228707
- MIR449A (microRNA 449a): ExTRI2; PMID 23852002
- IL2RA (interleukin 2 receptor subunit alpha): ExTRI2 (2 up, 0 down); PMID 35474946
- CCL2 (C-C motif chemokine ligand 2): ExTRI2; PMID 29290100

Repressed targets (19):
- IGFBP2 (insulin like growth factor binding protein 2): ExTRI2; PMID 17126084
- LGALS3 (galectin 3): ExTRI2; PMID 27145902
- HPRT1 (hypoxanthine phosphoribosyltransferase 1): ExTRI2; PMID 22053010
- TP53 (tumor protein p53): ExTRI2 (0 up, 3 down); PMID 8275084, 37347719, 36734200
- BRCA1 (BRCA1 DNA repair associated): ExTRI2; PMID 27289442
- FABP4 (fatty acid binding protein 4): ExTRI2; PMID 37347719
- CDKN1A (cyclin dependent kinase inhibitor 1A): ExTRI2 (1 up, 4 down); PMID 31981461, 14512883, 17126084
- CASP3 (caspase 3): ExTRI2; PMID 30610804
- CEACAM3 (CEA cell adhesion molecule 3): ExTRI2; PMID 29153096
- CD274 (CD274 molecule): ExTRI2; PMID 30589644
- NDRG1 (N-myc downstream regulated 1): ExTRI2; PMID 29768183
- BAX (BCL2 associated X, apoptosis regulator): ExTRI2; PMID 17126084
- PARP1 (poly(ADP-ribose) polymerase 1): ExTRI2; PMID 20682979
- FAS (Fas cell surface death receptor): ExTRI2; PMID 30610804
- FOXO3 (forkhead box O3): ExTRI2; PMID 30031267
- MMP13 (matrix metallopeptidase 13): ExTRI2; PMID 24964749
- APRT (adenine phosphoribosyltransferase): ExTRI2; PMID 11000269
- MSMB (microseminoprotein beta): ExTRI2; PMID 24186202
- ATM (ATM serine/threonine kinase): ExTRI2; PMID 32201398

Targets with no sign in the literature, given a positive sign by the database's default rules (10):
- CDH2 (cadherin 2): ExTRI2; PMID 17987116
- ERCC2 (ERCC excision repair 2, TFIIH core complex helicase subunit): ExTRI2; PMID 10738113
- MIR149 (microRNA 149): ExTRI2; PMID 32478168
- PCYT1A (phosphate cytidylyltransferase 1A, choline): ExTRI2; PMID 24692084
- PPP1R13L (protein phosphatase 1 regulatory subunit 13 like): ExTRI2; PMID 29620255
- PRKG1 (protein kinase cGMP-dependent 1): ExTRI2; PMID 26464516
- REN (renin): ExTRI2; PMID 34830315
- TERF2 (telomeric repeat binding factor 2): ExTRI2; PMID 18812185
- TUBB3 (tubulin beta 3 class III): ExTRI2; PMID 36713431
- XPA (XPA, DNA damage recognition and repair factor): ExTRI2; PMID 7891694
